Fulvoplumierin
KEGG compound C09778

Properties
  Formula: C14H12O4
  Exact mass: 244.0736
  Mol weight: 244.24

Classification
  Phytochemical compounds > Terpenoids > Monoterpenoids (C10) > Iridoids

Cross-references
  CAS: 20867-01-0
  PubChem: 11966
  ChEBI: 5188
  KNApSAcK: C00003080
  J-GLOBAL: J15.329J
